15-hydroxy-(5Z,8Z,11Z,13E)-eicosatetraenoate + UDP-alpha-D-glucuronate = 15-O-(beta-D-glucuronosyl)-(5Z,8Z,11Z,14Z)-eicosatetraenoate + UDP + H(+)
Rhea reaction RHEA:79919

Left side:
- 15-hydroxy-(5Z,8Z,11Z,13E)-eicosatetraenoate [(5Z,8Z,11Z,13E)-15-HETE(1−)]: CHEBI:78832; formula C20H31O3, charge -1; SMILES CCCCCC(O)/C=C/C=C\C/C=C\C/C=C\CCCC(=O)[O-]
- UDP-alpha-D-glucuronate [UDP-α-D-glucuronate(3−)]: CHEBI:58052; formula C15H19N2O18P2, charge -3; SMILES O=C([O-])[C@H]1O[C@H](OP(=O)([O-])OP(=O)([O-])OC[C@H]2O[C@@H](n3ccc(=O)[nH]c3=O)[C@H](O)[C@@H]2O)[C@H](O)[C@@H](O)[C@@H]1O
Right side:
- 15-O-(beta-D-glucuronosyl)-(5Z,8Z,11Z,14Z)-eicosatetraenoate [15-O-(β-D-glucuronosyl)-(5Z,8Z,11Z,14Z)-eicosatetraenoate(2−)]: CHEBI:231329; formula C26H38O9, charge -2; SMILES CCCCCC(/C=C/C=C\C/C=C\C/C=C\CCCC(=O)[O-])O[C@@H]1O[C@H](C(=O)[O-])[C@@H](O)[C@H](O)[C@H]1O
- UDP [UDP(3−)]: CHEBI:58223; formula C9H11N2O12P2, charge -3; SMILES O=c1ccn([C@@H]2O[C@H](COP(=O)([O-])OP(=O)([O-])[O-])[C@@H](O)[C@H]2O)c(=O)[nH]1
- H(+) [hydron]: CHEBI:15378; formula H, charge 1; SMILES [H+]
Reaction SMILES (left to right): CCCCCC(O)/C=C/C=C\C/C=C\C/C=C\CCCC(=O)[O-].O=C1C=CN([C@@H]2O[C@H](COP(=O)([O-])OP(=O)([O-])O[C@H]3O[C@H](C(=O)[O-])[C@@H](O)[C@H](O)[C@H]3O)[C@@H](O)[C@H]2O)C(=O)N1>>CCCCCC(/C=C/C=C\C/C=C\C/C=C\CCCC(=O)[O-])O[C@@H]1O[C@H](C(=O)[O-])[C@@H](O)[C@H](O)[C@H]1O.O=C1C=CN([C@@H]2O[C@H](COP(=O)([O-])OP(=O)([O-])[O-])[C@@H](O)[C@H]2O)C(=O)N1.[H+]
Status: approved, chemically balanced.

Enzymes curated in Swiss-Prot (14 proteins, 4 organisms):
- Homo sapiens (Human): UGT1A9, UDP-glucuronosyltransferase 1A9 (O60656; physiological direction left-to-right; experimental; PMID:15231852); UGT2B7, UDP-glucuronosyltransferase 2B7 (P16662; physiological direction left-to-right; experimental; PMID:15231852); UGT1A6, UDP-glucuronosyltransferase 1A6 (P19224; physiological direction left-to-right; experimental; PMID:15231852); UGT1A1, UDP-glucuronosyltransferase 1A1 (P22309; physiological direction left-to-right; experimental; PMID:15231852); UGT1A4, UDP-glucuronosyltransferase 1A4 (P22310; physiological direction left-to-right; experimental; PMID:15231852); UGT1A10, UDP-glucuronosyltransferase 1A10 (Q9HAW8; physiological direction left-to-right; experimental; PMID:15231852)
- Mus musculus (Mouse): Ugt1a9, UDP-glucuronosyltransferase 1A9 (Q62452; physiological direction left-to-right; by similarity); Ugt1a1, UDP-glucuronosyltransferase 1A1 (Q63886; physiological direction left-to-right; by similarity); Ugt1a6, UDP-glucuronosyltransferase 1A6 (Q64435; physiological direction left-to-right; by similarity)
- Oryctolagus cuniculus (Rabbit): UGT1, UDP-glucuronosyltransferase 1A6 (Q28611; physiological direction left-to-right; by similarity); Ugt1a4, UDP-glucuronosyltransferase 1A4 (Q28612; physiological direction left-to-right; by similarity)
- Rattus norvegicus (Rat): Ugt1a6, UDP-glucuronosyltransferase 1A6 (P08430; physiological direction left-to-right; by similarity); Ugt2b7, UDP-glucuronosyltransferase 2B7 (Q62789; physiological direction left-to-right; by similarity); Ugt1a1, UDP-glucuronosyltransferase 1A1 (Q64550; physiological direction left-to-right; by similarity)

Literature: PMID:15231852
